Reaction catalysed:
- 8-demethyl-8-alpha-L-rhamnosyl-tetracenomycin C + S-adenosyl-L-methionine = 8-demethyl-8-(2-O-methyl-alpha-L-rhamnosyl)-tetracenomycin C + S-adenosyl-L-homocysteine + H(+)
Rhea reactions: 8-demethyl-8-alpha-L-rhamnosyl-tetracenomycin C + S-adenosyl-L-methionine = 8-demethyl-8-(2-O-methyl-alpha-L-rhamnosyl)-tetracenomycin C + S-adenosyl-L-homocysteine + H(+) (RHEA:41540)
Cofactors recorded on its proteins: Mg(2+) (1)
Pathways recorded on its proteins:
- Antibiotic biosynthesis (1)

Swiss-Prot proteins (1 in 1 organisms):
- Streptomyces olivaceus: elmMI (Q9AJU2)

This is EC 2.1.1.305, 8-demethyl-8-alpha-L-rhamnosyl tetracenomycin-C 2'-O-methyltransferase.
Class: Transferases (EC 2.-.-.-) > Transferring one-carbon groups (EC 2.1.-.-) > Methyltransferases (EC 2.1.1.-)
Comments:
- The enzyme from the bacterium Streptomyces olivaceus is involved in the biosynthesis of the polyketide elloramycin.
